Ligand: Leukotriene B5
Organism: Homo sapiens

Receptors in cell-cell communication lists:
1. LTB4R (Leukotriene B4 receptor 1): listed by MetaLinksDB; metabolite binding; score 600
2. LTB4R2 (Leukotriene B4 receptor 2): listed by MetaLinksDB; metabolite binding; score 572